Organism: Arabidopsis thaliana
Source: AraCyc PMN 17

Reaction steps:
1. a stearoyl-[acp] + 2 reduced ferredoxin [iron-sulfur] cluster + dioxygen + 2 H+ => an oleoyl-[acp] + 2 oxidized ferredoxin [iron-sulfur] cluster + 2 H2O (EC 1.14.19.2)
   enzyme: stearoyl-[acyl-carrier-protein] 9-desaturase, encoded by AT3G02620, AT3G17340, AT3G02610, AT1G43800, AT5G16230, AT5G16240, AT3G02630
   enzyme: stearoyl-CoA 9-desaturase, encoded by FAB2 (AT2G43710)
2. an oleoyl-[acp] + H2O => a soluble [acyl-carrier protein] + oleate + H+ (EC 3.1.2.14)
   enzyme: Palmitoyl-acyl carrier protein thioesterase, chloroplastic, encoded by AT1G08510; located in plastid. Note: There are two families of acyl-ACP thioesterase in plants - fabA and fabB. Substrate specificity of these isoforms determines the chain length and level of saturated fatty acids in plants. The highest activity of fabA is with an oleoyl-[acp] (C18:1-[acp]). FatA has very low activities towards other acyl-[acp]s when compared with oleyl-[acp]. FatB has highest activity with a palmitoyl-[acp] (C16:0-[acp]). It also has significant high activity with an oleoyl-[acp], followed by a stearoyl-[acp] (C18:0-[acp]) and a palmitoleoyl-[acp] (C16:1-[acp]). Kinetics studies of the Arabidopsis FatA and FatB indicate that their substrate specificities with different acyl-[acp]s came from the Kcat values, rather than from Km. The Km values of the two isoforms with different substrates are similar, in the micromolar order. Domain swapping of FatA and FatB indicates the N-terminus of the isoforms determines their substrate specificities.
   enzyme: acyl-lipid thioesterase 2, encoded by AT1G35250
   enzyme: Oleoyl-acyl carrier protein thioesterase 1, chloroplastic, encoded by AT3G25110; located in plastid. Note: There are two families of acyl-ACP thioesterase in plants - fabA and fabB. Substrate specificity of these isoforms determines the chain length and level of saturated fatty acids in plants. The highest activity of fabA is with an oleoyl-[acp] (C18:1-[acp]). FatA has very low activities towards other acyl-[acp]s when compared with oleyl-[acp]. FatB has highest activity with a palmitoyl-[acp] (C16:0-[acp]). It also has significant high activity with an oleoyl-[acp], followed by a stearoyl-[acp] (C18:0-[acp]) and a palmitoleoyl-[acp] (C16:1-[acp]). Kinetics studies of the Arabidopsis FatA and FatB indicate that their substrate specificities with different acyl-[acp]s came from the Kcat values, rather than from Km. The Km values of the two isoforms with different substrates are similar, in the micromolar order. Domain swapping of FatA and FatB indicates the N-terminus of the isoforms determines their substrate specificities.
   enzyme: acyl-lipid thioesterase 3, encoded by AT1G68260
   enzyme: acyl-lipid thioesterase 4, encoded by AT1G68280
   enzyme: oleoyl-[acyl-carrier-protein] hydrolase, encoded by AT4G13050, AT1G66550
   enzyme: acyl-lipid thioesterase 1, encoded by AT1G35290
3. oleate + coenzyme A + ATP => oleoyl-CoA + AMP + pyrophosphate (EC 6.2.1.3)
   enzyme: long-chain-fatty-acid-CoA ligase, encoded by AT5G27600, AT3G05970, AT4G11030, AT1G77590, AT2G04350, AT4G23850, AT2G47240, AT1G64400
   enzyme: long-chain-fatty-acid--CoA ligase, encoded by AT2G47245, AT1G20560
   enzyme: long-chain-fatty-acid-CoA ligase, encoded by AT1G49430; evidence: PMID 0012177484, 14973169. Note: The Arabidopsis genome contains nine functional genes encoding long-chain acyl-CoA synthetase - LACS1, LACS2, LACS3, LACS4, LACS5, LACS6, LACS7, LACS8 and LACS9 [PMID 12177484]. Genetic and biochemical evidence have sorted the physiological roles of some of them. LACS2 is required for cutin biosynthesis. LACS2 was shown to activate the cutin monomer 16-hydroxypalmitate [PMID 14973169]. The resulted 16-hydroxypalmitoyl-CoA is a substrate for the second hydroxylation to yield another cutin monomer, 10,16-dihydroxypalmitate. The LACS2 mutant shows defects in the cutin layer. Mutant plants have reduced leaf size, reduced seed production, and lower rates of seed germination and seedling growth.

Genes (33): AT3G02620, AT3G17340, AT3G02610, SSI2, FTM1, AT5G16230, AT5G16240, AT3G02630, FATB, AT1G35250, FaTA, AT1G68260, AT1G68280, AT4G13050, WRKY67, AT1G35290, LACS7, LACS6, AT2G47245, LACS2, AT4G11030, LACS9, AAE1, LACS8, LACS4, LACS1, LACS3, AAE13, ACOS5, AAE11, AAE7, AT3G06460, FdC1

This is the pathway oleate biosynthesis I (plants)

Identifier: PWY-5147
Pathway class: Oleate Biosynthesis
Part of: superpathway of fatty acid biosynthesis II (plant)
Linked pathways: oleate -> linoleate biosynthesis I (plants); a stearoyl-[acp] -> stearate biosynthesis II (bacteria and plants)
References: PMID 2006187, 11337402, 4831331, 14973169, 10829075

Summary:
Supporting evidence for this pathway in Arabidopsis thaliana col: This pathway is on the list of Common Viridiplantae Pathways (CVP) generated for the COMET project, which includes pathways that are thought to be present in all or most Viridiplantae species including algae. All UPP pathways are automatically imported into databases regardless of Pathologic predictions. Summary from MetaCyc: Oleate (oleic acid) is the first unsaturated fatty acid that is generated from the saturated fatty acids produced by the fatty acid synthase. It makes up 55-80% of olive oil (although the free acid may consist only 0.5-2.5%) and 15-20% of grape seed oil and sea buckthorn oil. Oleate synthesis occurs with membrane-bound systems. The desaturase enzymes that produce oleate have been isolated from fungi, yeast, and mammalian liver and found to be specific for stearoyl-CoA. In plants, on the other hand, oleate is produced via a stearoyl-[acp], an acyl-carrier-protein bound intermediate [PMID 4831331]. In most plants, the primary products of fatty acid biosynthesis (palmitate biosynthesis II (type II fatty acid synthase)) are palmitoyl-[acp] (16:0-ACP) and stearoyl-[acp] (18:0-ACP). The enzyme stearoyl-[acp] 9-desaturase, which is ubiquitous in plants, introduces the first double bond in stearoyl-[acp] while still bound to the ACP protein. The oleate product can either be utilized within the plastid for lipid assembly and further desaturation, or exported to allow further desaturation in the endoplasmic reticulum, as well as incorporation into lipids. The fatty acids that are exported out of the chloroplast are first cleaved from ACP by thioesterases, followed by activation to fatty acyl-CoAs by an outer envelope AT1G77590 activity. Once activated to acyl-CoAs, they are exported to the endoplasmic reticulum [PMID 14973169]. The incorporation into lipids occurs via the Kennedy pathway or via alternative, acyl-CoA-independent enzymes such as EC 2.3.1.158 (PDAT) [PMID 10829075] or diacylglycerol transacylase (DGTA) activities (see also glycolipid desaturation and phospholipid desaturation). Other desaturases that insert double bonds in positions other than the δ9 position of 18:0-ACP, have been reported. However, stearate is the only fatty acid that is desaturated in its ACP-bound form. All other desaturation reactions occur only after the fatty acid has been attached to a glycerolipid backbone. Unusual unsaturated fatty acids are mostly found in seed storage lipids.
